# 2-Methoxyestrone
KEGG compound C05299

Properties
  Formula: C19H24O3
  Exact mass: 300.1725
  Mol weight: 300.39

Reactions
  3'-Phosphoadenylyl sulfate + 2-Methoxyestrone <=> Adenosine 3',5'-bisphosphate + 2-Methoxyestrone 3-sulfate (R00536, EC 2.8.2.15)
  2-Methoxyestrone + UDP-glucuronate <=> 2-Methoxyestrone 3-glucuronide + UDP (R04353, EC 2.4.1.17)
  2-Hydroxyestrone + S-Adenosyl-L-methionine <=> 2-Methoxyestrone + S-Adenosyl-L-homocysteine (R04762, EC 2.1.1.6)

Pathways
  Steroid hormone biosynthesis (map00140)

Classification
  Lipids > ST  Sterol lipids > ST02 Steroids > ST0201 C18 steroids (estrogens) and derivatives

Cross-references
  CAS: 362-08-3
  PubChem: 7683
  LIPIDMAPS: LMST02010033
  NIKKAJI: J101.999F
